Target: ADORA2B
Organism: Homo sapiens
Identifier: P29275
Protein name: Adenosine receptor A2b

Regulation collected from pathway and interaction resources:
ADO (2-aminoethanethiol dioxygenase) acts on ADORA2B [Cellinker; PMID 23994158]
DCC (Netrin receptor DCC) acts on ADORA2B [Cellinker, HPRD; PMID 11048721]
ENTPD1 (Ectonucleoside triphosphate diphosphohydrolase 1) acts on ADORA2B [CellChatDB, CellPhoneDB, Cellinker; PMID 21677139]
NT5E+SLC29A1 complex acts on ADORA2B [CellChatDB, CellPhoneDB; PMID 32514148]
NT5E+SLC29A2 complex acts on ADORA2B [CellChatDB, CellPhoneDB; PMID 32514148]
NT5E+SLC29A3 complex acts on ADORA2B [CellChatDB, CellPhoneDB; PMID 32514148]
NT5E+SLC29A4 complex acts on ADORA2B [CellChatDB, CellPhoneDB; PMID 32514148]
NTN1 (Netrin-1) acts on ADORA2B [CellTalkDB, EMBRACE, Fantom5, HPRD, Ramilowski2015, connectomeDB2020, iTALK; PMID 11048721]
Signalling regulators without a cited paper, each activates ADORA2B: MYB [Wang]
AR (Androgen receptor) regulates transcription of ADORA2B [HTRIdb; PMID 20610535]
FOXA2 (Hepatocyte nuclear factor 3-beta) induces transcription of ADORA2B [Pavlidis2021; PMID 25921584]
FOXP3 (Forkhead box protein P3) regulates transcription of ADORA2B [HTRIdb; PMID 20554955]
HIF1A (Hypoxia-inducible factor 1-alpha) induces transcription of ADORA2B [DoRothEA-A, HTRIdb, PAZAR, TFe, DoRothEA confidence A; PMID 19828020]
TP73 (Tumor protein p73) regulates transcription of ADORA2B [HTRIdb; PMID 21245298]
hsa-miR-128a targets the mRNA of ADORA2B [miRTarBase; PMID 26478435]
hsa-miR-27b targets the mRNA of ADORA2B [miRTarBase; PMID 20388705]
60961 acts on ADORA2B [Guide2Pharma; PMID 14662005, 15822182, 7746802]

Intercellular roles and location: adhesion, cell adhesion, cell surface, extracellular, intracellular, plasma membrane, plasma membrane transmembrane, receptor, transmembrane